Curated chemical-gene interactions, Comparative Toxicogenomics Database (part 4 of 7)
Organism: Mus musculus

- [titanium dioxide co-treated with the compound co-treated with Dextran Sulfate] results in decreased expression of IRS1 mRNA (PMID 29950665)
- [titanium dioxide co-treated with the compound co-treated with Dextran Sulfate] results in decreased expression of IRX6 mRNA (PMID 29950665)
- [titanium dioxide co-treated with the compound co-treated with Dextran Sulfate] results in increased expression of ITGA10 mRNA (PMID 29950665)
- [titanium dioxide co-treated with the compound co-treated with Dextran Sulfate] results in decreased expression of ITGA2B mRNA (PMID 29950665)
- [titanium dioxide co-treated with the compound co-treated with Dextran Sulfate] results in decreased expression of ITGA4 mRNA (PMID 29950665)
- [titanium dioxide co-treated with the compound co-treated with Dextran Sulfate] results in decreased expression of ITGA5 mRNA (PMID 29950665)
- [titanium dioxide co-treated with the compound co-treated with Dextran Sulfate] results in decreased expression of ITGA6 mRNA (PMID 29950665)
- [titanium dioxide co-treated with the compound co-treated with Dextran Sulfate] results in decreased expression of ITGB1 mRNA (PMID 29950665)
- [titanium dioxide co-treated with the compound co-treated with Dextran Sulfate] results in decreased expression of ITGB2 mRNA (PMID 29950665)
- [titanium dioxide co-treated with the compound co-treated with Dextran Sulfate] results in decreased expression of ITGB3 mRNA (PMID 29950665)
- [titanium dioxide co-treated with the compound co-treated with Dextran Sulfate] results in increased expression of ITGB6 mRNA (PMID 29950665)
- [titanium dioxide co-treated with the compound co-treated with Dextran Sulfate] results in decreased expression of ITGB8 mRNA (PMID 29950665)
- [titanium dioxide co-treated with the compound co-treated with Dextran Sulfate] results in increased expression of ITPKA mRNA (PMID 29950665)
- [titanium dioxide co-treated with the compound co-treated with Dextran Sulfate] results in increased expression of ITPR3 mRNA (PMID 29950665)
- [titanium dioxide co-treated with the compound co-treated with Dextran Sulfate] results in decreased expression of JAM2 mRNA (PMID 29950665)
- [titanium dioxide co-treated with the compound co-treated with Dextran Sulfate] results in decreased expression of JAM3 mRNA (PMID 29950665)
- [titanium dioxide co-treated with the compound co-treated with Dextran Sulfate] results in decreased expression of JAML mRNA (PMID 29950665)
- [titanium dioxide co-treated with the compound co-treated with Dextran Sulfate] results in decreased expression of KCNAB1 mRNA (PMID 29950665)
- [titanium dioxide co-treated with the compound co-treated with Dextran Sulfate] results in increased expression of KCNE3 mRNA (PMID 29950665)
- [titanium dioxide co-treated with the compound co-treated with Dextran Sulfate] results in decreased expression of KCNH2 mRNA (PMID 29950665)
- [titanium dioxide co-treated with the compound co-treated with Dextran Sulfate] results in decreased expression of KCNJ9 mRNA (PMID 29950665)
- [titanium dioxide co-treated with the compound co-treated with Dextran Sulfate] results in decreased expression of KCNK4 mRNA (PMID 29950665)
- [titanium dioxide co-treated with the compound co-treated with Dextran Sulfate] results in increased expression of KCNK5 mRNA (PMID 29950665)
- [titanium dioxide co-treated with the compound co-treated with Dextran Sulfate] results in increased expression of KISS1 mRNA (PMID 29950665)
- [titanium dioxide co-treated with the compound co-treated with Dextran Sulfate] results in increased expression of KIT mRNA (PMID 29950665)
- [titanium dioxide co-treated with the compound co-treated with Dextran Sulfate] results in increased expression of KITL mRNA (PMID 29950665)
- [titanium dioxide co-treated with the compound co-treated with Dextran Sulfate] results in decreased expression of KLB mRNA (PMID 29950665)
- [titanium dioxide co-treated with the compound co-treated with Dextran Sulfate] results in increased expression of KLK1 mRNA (PMID 29950665)
- [titanium dioxide co-treated with the compound co-treated with Dextran Sulfate] results in increased expression of KLK1B21 mRNA (PMID 29950665)
- [titanium dioxide co-treated with the compound co-treated with Dextran Sulfate] results in increased expression of KLK1B22 mRNA (PMID 29950665)
- [titanium dioxide co-treated with the compound co-treated with Dextran Sulfate] results in increased expression of KLK1B24 mRNA (PMID 29950665)
- [titanium dioxide co-treated with the compound co-treated with Dextran Sulfate] results in increased expression of KLK1B26 mRNA (PMID 29950665)
- [titanium dioxide co-treated with the compound co-treated with Dextran Sulfate] results in increased expression of KLK1B3 mRNA (PMID 29950665)
- [titanium dioxide co-treated with the compound co-treated with Dextran Sulfate] results in increased expression of KLK1B4 mRNA (PMID 29950665)
- [titanium dioxide co-treated with the compound co-treated with Dextran Sulfate] results in increased expression of KLK1B5 mRNA (PMID 29950665)
- [titanium dioxide co-treated with the compound co-treated with Dextran Sulfate] results in increased expression of KLK1B8 mRNA (PMID 29950665)
- [titanium dioxide co-treated with the compound co-treated with Dextran Sulfate] results in decreased expression of KLRA4 mRNA (PMID 29950665)
- [titanium dioxide co-treated with the compound co-treated with Dextran Sulfate] results in increased expression of KRAS mRNA (PMID 29950665)
- [titanium dioxide co-treated with the compound co-treated with Dextran Sulfate] results in increased expression of L1CAM mRNA (PMID 29950665)
- [titanium dioxide co-treated with the compound co-treated with Dextran Sulfate] results in decreased expression of LAMA5 mRNA (PMID 29950665)
- [titanium dioxide co-treated with the compound co-treated with Dextran Sulfate] results in decreased expression of LAMB2 mRNA (PMID 29950665)
- [titanium dioxide co-treated with the compound co-treated with Dextran Sulfate] results in increased expression of LAMB3 mRNA (PMID 29950665)
- [titanium dioxide co-treated with the compound co-treated with Dextran Sulfate] results in decreased expression of LAMC1 mRNA (PMID 29950665)
- [titanium dioxide co-treated with the compound co-treated with Dextran Sulfate] results in decreased expression of LAT2 mRNA (PMID 29950665)
- [titanium dioxide co-treated with the compound co-treated with Dextran Sulfate] results in increased expression of LDHAL6B mRNA (PMID 29950665)
- [titanium dioxide co-treated with the compound co-treated with Dextran Sulfate] results in decreased expression of LDHB mRNA (PMID 29950665)
- celastrol inhibits the reaction [[Dextran Sulfate co-treated with the compound] results in increased expression of LEF1 mRNA] (PMID 31715269)
- celastrol inhibits the reaction [[Dextran Sulfate co-treated with the compound] results in increased expression of LEF1 protein] (PMID 31715269)
- [Dextran Sulfate co-treated with the compound] results in increased expression of LEF1 mRNA (PMID 31715269)
- [Dextran Sulfate co-treated with the compound] results in increased expression of LEF1 protein (PMID 31715269)
- [the compound co-treated with Dextran Sulfate] results in increased expression of LEP mRNA (PMID 19931517)
- [the compound co-treated with Dextran Sulfate] results in increased expression of LEP protein (PMID 19931517)
- Quercetin inhibits the reaction [the compound results in increased expression of LEP protein] (PMID 19914226)
- [titanium dioxide co-treated with the compound co-treated with Dextran Sulfate] results in increased expression of LGR4 mRNA (PMID 29950665)
- [titanium dioxide co-treated with the compound co-treated with Dextran Sulfate] results in decreased expression of LGR6 mRNA (PMID 29950665)
- [titanium dioxide co-treated with the compound co-treated with Dextran Sulfate] affects the expression of LHCGR mRNA (PMID 29950665)
- [titanium dioxide co-treated with the compound co-treated with Dextran Sulfate] results in decreased expression of LIMK1 mRNA (PMID 29950665)
- [titanium dioxide co-treated with the compound co-treated with Dextran Sulfate] results in decreased expression of LOX mRNA (PMID 29950665)
- [titanium dioxide co-treated with the compound co-treated with Dextran Sulfate] results in decreased expression of LOXL1 mRNA (PMID 29950665)
- [titanium dioxide co-treated with the compound co-treated with Dextran Sulfate] results in decreased expression of LPAR2 mRNA (PMID 29950665)
- [titanium dioxide co-treated with the compound co-treated with Dextran Sulfate] results in increased expression of LPAR3 mRNA (PMID 29950665)
- [titanium dioxide co-treated with the compound co-treated with Dextran Sulfate] results in decreased expression of LPAR4 mRNA (PMID 29950665)
- [titanium dioxide co-treated with the compound co-treated with Dextran Sulfate] results in increased expression of LRP1 mRNA (PMID 29950665)
- [titanium dioxide co-treated with the compound co-treated with Dextran Sulfate] results in decreased expression of LRP2 mRNA (PMID 29950665)
- celastrol inhibits the reaction [[Dextran Sulfate co-treated with the compound] results in increased expression of LRP5 mRNA] (PMID 31715269)
- [Dextran Sulfate co-treated with the compound] results in increased expression of LRP5 mRNA (PMID 31715269)
- [titanium dioxide co-treated with the compound co-treated with Dextran Sulfate] results in decreased expression of LTB4R1 mRNA (PMID 29950665)
- [titanium dioxide co-treated with the compound co-treated with Dextran Sulfate] results in decreased expression of LTBP3 mRNA (PMID 29950665)
- [titanium dioxide co-treated with the compound co-treated with Dextran Sulfate] results in decreased expression of LTBP4 mRNA (PMID 29950665)
- [titanium dioxide co-treated with the compound co-treated with Dextran Sulfate] results in decreased expression of MAG mRNA (PMID 29950665)
- [titanium dioxide co-treated with the compound co-treated with Dextran Sulfate] results in increased expression of MAOA mRNA (PMID 29950665)
- [the compound co-treated with Dextran Sulfate] results in increased phosphorylation of MAPK1 protein (PMID 19931517, 39547268)
- Mesalamine inhibits the reaction [[the compound co-treated with Dextran Sulfate] results in increased phosphorylation of MAPK1 protein] (PMID 39547268)
- neohesperidin inhibits the reaction [[the compound co-treated with Dextran Sulfate] results in increased phosphorylation of MAPK1 protein] (PMID 39547268)
- [titanium dioxide co-treated with the compound co-treated with Dextran Sulfate] results in decreased expression of MAPK10 mRNA (PMID 29950665)
- [the compound co-treated with Dextran Sulfate] results in increased phosphorylation of MAPK3 protein (PMID 19931517, 39547268)
- Mesalamine inhibits the reaction [[the compound co-treated with Dextran Sulfate] results in increased phosphorylation of MAPK3 protein] (PMID 39547268)
- neohesperidin inhibits the reaction [[the compound co-treated with Dextran Sulfate] results in increased phosphorylation of MAPK3 protein] (PMID 39547268)
- [titanium dioxide co-treated with the compound co-treated with Dextran Sulfate] results in decreased expression of MASP1 mRNA (PMID 29950665)
- [titanium dioxide co-treated with the compound co-treated with Dextran Sulfate] results in decreased expression of MATN4 mRNA (PMID 29950665)
- [titanium dioxide co-treated with the compound co-treated with Dextran Sulfate] results in decreased expression of MC4R mRNA (PMID 29950665)
- [titanium dioxide co-treated with the compound co-treated with Dextran Sulfate] results in decreased expression of MDK mRNA (PMID 29950665)
- [titanium dioxide co-treated with the compound co-treated with Dextran Sulfate] results in increased expression of MEP1A mRNA (PMID 29950665)
- [titanium dioxide co-treated with the compound co-treated with Dextran Sulfate] results in increased expression of MEP1B mRNA (PMID 29950665)
- [titanium dioxide co-treated with the compound co-treated with Dextran Sulfate] results in decreased expression of MFAP4 mRNA (PMID 29950665)
- [titanium dioxide co-treated with the compound co-treated with Dextran Sulfate] results in decreased expression of MFAP5 mRNA (PMID 29950665)
- [titanium dioxide co-treated with the compound co-treated with Dextran Sulfate] results in decreased expression of MGP mRNA (PMID 29950665)
- [titanium dioxide co-treated with the compound co-treated with Dextran Sulfate] results in increased expression of MGST2 mRNA (PMID 29950665)
- [titanium dioxide co-treated with the compound co-treated with Dextran Sulfate] results in increased expression of MGST3 mRNA (PMID 29950665)
- [titanium dioxide co-treated with the compound co-treated with Dextran Sulfate] results in decreased expression of MIOX mRNA (PMID 29950665)
- [the compound co-treated with Dextran Sulfate] results in increased expression of MKI67 protein (PMID 34273909, 39551424)
- berberrubine inhibits the reaction [[Dextran Sulfate co-treated with the compound] results in increased expression of MKI67 protein] (PMID 37871880)
- [Dextran Sulfate co-treated with the compound] results in increased expression of MKI67 protein (PMID 37871880)
- sinpeinine A inhibits the reaction [[the compound co-treated with Dextran Sulfate] results in increased expression of MKI67 protein] (PMID 39551424)
- [titanium dioxide co-treated with the compound co-treated with Dextran Sulfate] results in decreased expression of MME mRNA (PMID 29950665)
- [titanium dioxide co-treated with the compound co-treated with Dextran Sulfate] results in decreased expression of MMP10 mRNA (PMID 29950665)
- [titanium dioxide co-treated with the compound co-treated with Dextran Sulfate] results in decreased expression of MMP12 mRNA (PMID 29950665)
- [titanium dioxide co-treated with the compound co-treated with Dextran Sulfate] results in decreased expression of MMP13 mRNA (PMID 29950665)
- [titanium dioxide co-treated with the compound co-treated with Dextran Sulfate] results in decreased expression of MMP14 mRNA (PMID 29950665)
- [titanium dioxide co-treated with the compound co-treated with Dextran Sulfate] results in increased expression of MMP15 mRNA (PMID 29950665)
- [titanium dioxide co-treated with the compound co-treated with Dextran Sulfate] results in decreased expression of MMP19 mRNA (PMID 29950665)
- [titanium dioxide co-treated with the compound co-treated with Dextran Sulfate] results in decreased expression of MMP2 mRNA (PMID 29950665)
- [titanium dioxide co-treated with the compound co-treated with Dextran Sulfate] results in decreased expression of MMP23 mRNA (PMID 29950665)
- pterostilbene inhibits the reaction [the compound results in increased activity of MMP26 protein] (PMID 20681671)
- celastrol inhibits the reaction [[Dextran Sulfate co-treated with the compound] results in increased expression of MMP7 mRNA] (PMID 31715269)
- [Dextran Sulfate co-treated with the compound] results in increased expression of MMP7 mRNA (PMID 31715269)
- pterostilbene inhibits the reaction [the compound results in increased activity of MMP7 protein] (PMID 20681671)
- pterostilbene inhibits the reaction [the compound results in increased expression of MMP7 mRNA] (PMID 20681671)
- [titanium dioxide co-treated with the compound co-treated with Dextran Sulfate] results in decreased expression of MMP8 mRNA (PMID 29950665)
- [titanium dioxide co-treated with the compound co-treated with Dextran Sulfate] results in decreased expression of MMP9 mRNA (PMID 29950665)
- [titanium dioxide co-treated with the compound co-treated with Dextran Sulfate] results in increased expression of MMUT mRNA (PMID 29950665)
- [titanium dioxide co-treated with the compound co-treated with Dextran Sulfate] results in decreased expression of MNDAL mRNA (PMID 29950665)
- [titanium dioxide co-treated with the compound co-treated with Dextran Sulfate] results in increased expression of MPI mRNA (PMID 29950665)
- [the compound co-treated with Dextran Sulfate] results in increased expression of MRC1 mRNA (PMID 25026504)
- [the compound co-treated with Dextran Sulfate] results in increased expression of MRC1 protein (PMID 25026504)
- isoliquiritigenin inhibits the reaction [[the compound co-treated with Dextran Sulfate] results in increased expression of MRC1 mRNA] (PMID 25026504)
- isoliquiritigenin inhibits the reaction [[the compound co-treated with Dextran Sulfate] results in increased expression of MRC1 protein] (PMID 25026504)
- [titanium dioxide co-treated with the compound co-treated with Dextran Sulfate] results in increased expression of MRGPRB4 mRNA (PMID 29950665)
- [titanium dioxide co-treated with the compound co-treated with Dextran Sulfate] results in decreased expression of MSN mRNA (PMID 29950665)
- [titanium dioxide co-treated with the compound co-treated with Dextran Sulfate] results in decreased expression of MT1 mRNA (PMID 29950665)
- [titanium dioxide co-treated with the compound co-treated with Dextran Sulfate] results in decreased expression of MTNR1A mRNA (PMID 29950665)
- [titanium dioxide co-treated with the compound co-treated with Dextran Sulfate] results in decreased expression of MTNR1B mRNA (PMID 29950665)
- [titanium dioxide co-treated with the compound co-treated with Dextran Sulfate] results in increased expression of MUC13 mRNA (PMID 29950665)
- [titanium dioxide co-treated with the compound co-treated with Dextran Sulfate] results in increased expression of MUC4 mRNA (PMID 29950665)
- [titanium dioxide co-treated with the compound co-treated with Dextran Sulfate] results in decreased expression of MUSK mRNA (PMID 29950665)
- [titanium dioxide co-treated with the compound co-treated with Dextran Sulfate] results in decreased expression of MYBPC1 mRNA (PMID 29950665)
- [titanium dioxide co-treated with the compound co-treated with Dextran Sulfate] results in decreased expression of MYBPC2 mRNA (PMID 29950665)
- [titanium dioxide co-treated with the compound co-treated with Dextran Sulfate] results in decreased expression of MYBPC3 mRNA (PMID 29950665)
- celastrol inhibits the reaction [[Dextran Sulfate co-treated with the compound] results in increased expression of MYC mRNA] (PMID 31715269)
- celastrol inhibits the reaction [[Dextran Sulfate co-treated with the compound] results in increased expression of MYC protein] (PMID 31715269)
- [Dextran Sulfate co-treated with the compound] results in increased expression of MYC mRNA (PMID 31715269)
- [Dextran Sulfate co-treated with the compound] results in increased expression of MYC protein (PMID 31715269)
- [titanium dioxide co-treated with the compound co-treated with Dextran Sulfate] results in decreased expression of MYH8 mRNA (PMID 29950665)
- [titanium dioxide co-treated with the compound co-treated with Dextran Sulfate] results in decreased expression of MYL1 mRNA (PMID 29950665)
- [titanium dioxide co-treated with the compound co-treated with Dextran Sulfate] results in decreased expression of MYL3 mRNA (PMID 29950665)
- [titanium dioxide co-treated with the compound co-treated with Dextran Sulfate] results in decreased expression of MYLK2 mRNA (PMID 29950665)
- [titanium dioxide co-treated with the compound co-treated with Dextran Sulfate] results in decreased expression of MYO7A mRNA (PMID 29950665)
- [titanium dioxide co-treated with the compound co-treated with Dextran Sulfate] affects the expression of NALCN mRNA (PMID 29950665)
- [titanium dioxide co-treated with the compound co-treated with Dextran Sulfate] results in increased expression of NANS mRNA (PMID 29950665)
- [titanium dioxide co-treated with the compound co-treated with Dextran Sulfate] results in increased expression of NAT2 mRNA (PMID 29950665)
- [titanium dioxide co-treated with the compound co-treated with Dextran Sulfate] affects the expression of NAT3 mRNA (PMID 29950665)
- [titanium dioxide co-treated with the compound co-treated with Dextran Sulfate] results in decreased expression of NCAN mRNA (PMID 29950665)
- [titanium dioxide co-treated with the compound co-treated with Dextran Sulfate] results in increased expression of NCEH1 mRNA (PMID 29950665)
- [titanium dioxide co-treated with the compound co-treated with Dextran Sulfate] results in decreased expression of NCKIPSD mRNA (PMID 29950665)
- [titanium dioxide co-treated with the compound co-treated with Dextran Sulfate] results in increased expression of NCOR2 mRNA (PMID 29950665)
- [titanium dioxide co-treated with the compound co-treated with Dextran Sulfate] results in decreased expression of NEB mRNA (PMID 29950665)
- [titanium dioxide co-treated with the compound co-treated with Dextran Sulfate] results in increased expression of NEUROD1 mRNA (PMID 29950665)
- [the compound co-treated with Dextran Sulfate] affects the localization of NFE2L2 protein (PMID 39551424)
- NFE2L2 protein affects the susceptibility to [the compound co-treated with Dextran Sulfate] (PMID 30844440)
- NFE2L2 results in decreased susceptibility to [Dextran Sulfate co-treated with the compound] (PMID 23056183)
- sinpeinine A inhibits the reaction [[the compound co-treated with Dextran Sulfate] affects the localization of NFE2L2 protein] (PMID 39551424)
- [titanium dioxide co-treated with the compound co-treated with Dextran Sulfate] results in decreased expression of NID2 mRNA (PMID 29950665)
- celastrol inhibits the reaction [[Dextran Sulfate co-treated with the compound] results in increased expression of NKD1 mRNA] (PMID 31715269)
- [Dextran Sulfate co-treated with the compound] results in increased expression of NKD1 mRNA (PMID 31715269)
- [titanium dioxide co-treated with the compound co-treated with Dextran Sulfate] results in increased expression of NKX2-2 mRNA (PMID 29950665)
- [titanium dioxide co-treated with the compound co-treated with Dextran Sulfate] results in decreased expression of NLGN1 mRNA (PMID 29950665)
- [titanium dioxide co-treated with the compound co-treated with Dextran Sulfate] results in decreased expression of NLGN3 mRNA (PMID 29950665)
- [titanium dioxide co-treated with the compound co-treated with Dextran Sulfate] results in decreased expression of NLRP1A mRNA (PMID 29950665)
- [titanium dioxide co-treated with the compound co-treated with Dextran Sulfate] results in decreased expression of NMB mRNA (PMID 29950665)
- [titanium dioxide co-treated with the compound co-treated with Dextran Sulfate] results in increased expression of NMUR2 mRNA (PMID 29950665)
- [the compound co-treated with Dextran Sulfate] results in decreased expression of NOS2 mRNA (PMID 25026504)
- [the compound co-treated with Dextran Sulfate] results in decreased expression of NOS2 protein (PMID 25026504)
- [the compound co-treated with Dextran Sulfate] results in increased expression of NOS2 mRNA (PMID 17438113)
- isoliquiritigenin inhibits the reaction [[the compound co-treated with Dextran Sulfate] results in decreased expression of NOS2 mRNA] (PMID 25026504)
- isoliquiritigenin inhibits the reaction [[the compound co-treated with Dextran Sulfate] results in decreased expression of NOS2 protein] (PMID 25026504)
- pterostilbene inhibits the reaction [the compound results in increased expression of NOS2 mRNA] (PMID 20681671, 21355597)
- pterostilbene inhibits the reaction [the compound results in increased expression of NOS2 protein] (PMID 20681671, 21355597)
- Resveratrol inhibits the reaction [the compound results in increased expression of NOS2 mRNA] (PMID 21355597)
- Resveratrol inhibits the reaction [the compound results in increased expression of NOS2 protein] (PMID 21355597)
- Ursodeoxycholic Acid inhibits the reaction [[the compound co-treated with Dextran Sulfate] results in increased expression of NOS2 mRNA] (PMID 17438113)
- [titanium dioxide co-treated with the compound co-treated with Dextran Sulfate] results in decreased expression of NOS3 mRNA (PMID 29950665)
- celastrol inhibits the reaction [[Dextran Sulfate co-treated with the compound] results in increased expression of NOTUM mRNA] (PMID 31715269)
- [Dextran Sulfate co-treated with the compound] results in increased expression of NOTUM mRNA (PMID 31715269)
- [titanium dioxide co-treated with the compound co-treated with Dextran Sulfate] results in decreased expression of NPY mRNA (PMID 29950665)
- [titanium dioxide co-treated with the compound co-treated with Dextran Sulfate] results in decreased expression of NPY1R mRNA (PMID 29950665)
- [titanium dioxide co-treated with the compound co-treated with Dextran Sulfate] results in increased expression of NPY2R mRNA (PMID 29950665)
- [titanium dioxide co-treated with the compound co-treated with Dextran Sulfate] results in increased expression of NR1H4 mRNA (PMID 29950665)
- [titanium dioxide co-treated with the compound co-treated with Dextran Sulfate] results in increased expression of NR1I2 mRNA (PMID 29950665)
- [titanium dioxide co-treated with the compound co-treated with Dextran Sulfate] results in increased expression of NR5A2 mRNA (PMID 29950665)
- [titanium dioxide co-treated with the compound co-treated with Dextran Sulfate] results in decreased expression of NRP1 mRNA (PMID 29950665)
- [titanium dioxide co-treated with the compound co-treated with Dextran Sulfate] results in decreased expression of NTNG1 mRNA (PMID 29950665)
- [titanium dioxide co-treated with the compound co-treated with Dextran Sulfate] results in increased expression of NTS mRNA (PMID 29950665)
- [titanium dioxide co-treated with the compound co-treated with Dextran Sulfate] results in increased expression of OLFR100 mRNA (PMID 29950665)
- [titanium dioxide co-treated with the compound co-treated with Dextran Sulfate] results in decreased expression of OLFR197 mRNA (PMID 29950665)
- [titanium dioxide co-treated with the compound co-treated with Dextran Sulfate] results in decreased expression of OPN1MW mRNA (PMID 29950665)
- [titanium dioxide co-treated with the compound co-treated with Dextran Sulfate] results in decreased expression of OPRD1 mRNA (PMID 29950665)
- [titanium dioxide co-treated with the compound co-treated with Dextran Sulfate] results in increased expression of OPRK1 mRNA (PMID 29950665)
- [titanium dioxide co-treated with the compound co-treated with Dextran Sulfate] results in increased expression of OR10AD1 mRNA (PMID 29950665)
- [titanium dioxide co-treated with the compound co-treated with Dextran Sulfate] results in decreased expression of OR10AG57 mRNA (PMID 29950665)
- [titanium dioxide co-treated with the compound co-treated with Dextran Sulfate] results in increased expression of OR10AL6 mRNA (PMID 29950665)
- [titanium dioxide co-treated with the compound co-treated with Dextran Sulfate] results in increased expression of OR10B1 mRNA (PMID 29950665)
- [titanium dioxide co-treated with the compound co-treated with Dextran Sulfate] results in increased expression of OR10D5 mRNA (PMID 29950665)
- [titanium dioxide co-treated with the compound co-treated with Dextran Sulfate] results in decreased expression of OR10H28 mRNA (PMID 29950665)
- [titanium dioxide co-treated with the compound co-treated with Dextran Sulfate] results in decreased expression of OR10J3 mRNA (PMID 29950665)
- [titanium dioxide co-treated with the compound co-treated with Dextran Sulfate] results in increased expression of OR10V5 mRNA (PMID 29950665)
- [titanium dioxide co-treated with the compound co-treated with Dextran Sulfate] results in increased expression of OR11A4 mRNA (PMID 29950665)
- [titanium dioxide co-treated with the compound co-treated with Dextran Sulfate] results in increased expression of OR11G7 mRNA (PMID 29950665)
- [titanium dioxide co-treated with the compound co-treated with Dextran Sulfate] results in decreased expression of OR11M3 mRNA (PMID 29950665)
- [titanium dioxide co-treated with the compound co-treated with Dextran Sulfate] results in increased expression of OR11N2 mRNA (PMID 29950665)
- [titanium dioxide co-treated with the compound co-treated with Dextran Sulfate] results in increased expression of OR12J3 mRNA (PMID 29950665)
- [titanium dioxide co-treated with the compound co-treated with Dextran Sulfate] results in decreased expression of OR12K5 mRNA (PMID 29950665)
- [titanium dioxide co-treated with the compound co-treated with Dextran Sulfate] results in decreased expression of OR12K7 mRNA (PMID 29950665)
- [titanium dioxide co-treated with the compound co-treated with Dextran Sulfate] results in decreased expression of OR13A17 mRNA (PMID 29950665)
- [titanium dioxide co-treated with the compound co-treated with Dextran Sulfate] results in decreased expression of OR13A18 mRNA (PMID 29950665)
- [titanium dioxide co-treated with the compound co-treated with Dextran Sulfate] results in decreased expression of OR13A20 mRNA (PMID 29950665)
- [titanium dioxide co-treated with the compound co-treated with Dextran Sulfate] results in increased expression of OR13A24 mRNA (PMID 29950665)
- [titanium dioxide co-treated with the compound co-treated with Dextran Sulfate] results in decreased expression of OR13C25 mRNA (PMID 29950665)
- [titanium dioxide co-treated with the compound co-treated with Dextran Sulfate] results in increased expression of OR13L2 mRNA (PMID 29950665)
- [titanium dioxide co-treated with the compound co-treated with Dextran Sulfate] results in increased expression of OR13P3 mRNA (PMID 29950665)
- [titanium dioxide co-treated with the compound co-treated with Dextran Sulfate] results in increased expression of OR13P5 mRNA (PMID 29950665)
- [titanium dioxide co-treated with the compound co-treated with Dextran Sulfate] results in increased expression of OR14J10 mRNA (PMID 29950665)
- [titanium dioxide co-treated with the compound co-treated with Dextran Sulfate] results in increased expression of OR14J7 mRNA (PMID 29950665)
- [titanium dioxide co-treated with the compound co-treated with Dextran Sulfate] results in increased expression of OR1AD1 mRNA (PMID 29950665)

Compound: Azoxymethane (MeSH D001397)
